TRB3 at the crossroads of ER stress and mTORC function
Mammalian Tribbles Homologs at the Crossroads of Endoplasmic Reticulum Stress and Mammalian Target of Rapamycin Pathways. Robyn Cunard. Scientifica (Cairo). 2013;2013:750871. PMC3892554, F2

TRB3 at the crossroads of ER stress and mTORC function. Acute and chronic kidney disease are associated with activation of the Endoplasmic Reticulum Stress pathway. During ER stress Protein kinase RNA (PKR)-like ER kinase (PERK) phosphorylates eukaryotic translation initiation factor α (eIF2α) and inhibits protein translation. Additionally, there is selective translation of activating transcription factor-4 (ATF4), which induces expression of C/EBP homologous protein (CHOP) and drives TRB3 expression. Kidney disease is also associated with activation of mTORC and inhibition of autophagy flux. We propose that in the kidney, TRB3 binds to Rictor and mTORC2 and inhibits phosphorylation of pAKTSer473. This in turn reduces inflammatory gene expression (IL-6 and MCP-1) and potentially modifies activation of mTORC1 and autophagy.

Candidate Homo sapiens genes, from OCR of the figure and alias matching: MTOR, EIF2A, ATF4
